A review of the available clinical therapies for vulvodynia management and new data implicating pro-inflammatory mediators in pain elicitation
A review of the available clinical therapies for vulvodynia management and new data implicating pro-inflammatory mediators in pain elicitation. Megan L. Falsetta, et al. BJOG. ;124(2):210-218. PMC5164873, F2

This illustration depicts the transcriptional activation of pro-inflammatory mediators when Dectin‐1 and other PRRs (e.g. TLR‐2 and TLR‐4) signal through the NFkB pathway. Dectin‐1 senses live yeast and zymosan to elicit the production and release of pro-inflammatory mediators (IL‐6 and PGE2). Signaling through Dectin‐1 results in phosphorylation of NFkB inhibitors, which are subsequently degraded via proteolysis to allow NFkB subunits (associated with canonical pathway) to translocate to the nucleus to activate transcription of IL‐6 and Cox‐2 (rate-limiting enzyme in PGE2synthesis). We have discovered the presence of TLR‐2 and TLR‐4 on vulvar fibroblasts; these PRRs have been shown to signal through NFkB in other cells types, although their function in vulvar fibroblasts has not been confirmed. We are investigating the role of these and other PRRs in sensing and responding to subclinical levels of yeast and other stimuli that may contribute to chronic vestibular inflammation.
